UTP exchange in an organism that the file does not name
Subsystem of OptFlux repository model iAK692, a genome-scale metabolic model of an organism that the file does not name. It holds 2 reactions.

reaction | equation | compartment | EC | gene rule | PMID
UTPtex | UTP [cytosol] <=> UTP [extra_organism] | several | - | - | - Closed in the default model.
Boundary reactions, extra_organism, closed by default: UTP.